TNNT2: pathway-derived functional interactions
Reactome functional interaction network. Organism: Homo sapiens.

- TNNT2 is acted on by [catalysis, same complex, shared input] MYH3, MYH6, MYH8, MYL1, MYL2, MYL3, MYL4.
- TNNT2 is functionally linked, without direction, to [same complex] ACTN2, ACTN3, DES, DMD, MYBPC1, MYBPC2, MYBPC3, NEB, TCAP, TMOD1, TNNC1, TNNC2, TNNI1, TNNI2, TNNI3, TPM1, TPM2, TPM3, TPM4, TTN, VIM.